RHEA:21428: (2R)-sulfolactate sulfo-lyase

Enzyme classification: EC 4.4.1.24, (2R)-sulfolactate sulfo-lyase
Equation: (2R)-3-sulfolactate = sulfite + pyruvate + H(+)
Left side:
- (2R)-3-sulfolactate [(R)-3-sulfolactate]: CHEBI:58738; formula C3H4O6S, charge -2; SMILES O=C([O-])[C@@H](O)CS(=O)(=O)[O-]
Right side:
- sulfite: CHEBI:17359; formula O3S, charge -2; SMILES O=S([O-])[O-]
- pyruvate: CHEBI:15361; formula C3H3O3, charge -1; SMILES CC(=O)C(=O)[O-]
- H(+) [hydron]: CHEBI:15378; formula H, charge 1; SMILES [H+]
Reaction SMILES (left to right): O=C([O-])[C@@H](O)CS(=O)(=O)[O-]>>O=S([O-])[O-].CC(=O)C(=O)[O-].[H+]
Status: approved, chemically balanced.
Gene Ontology function: GO:0034010 sulfolactate sulfo-lyase activity
Cross-references: MetaCyc RXN-11691; KEGG R07633

Enzymes curated in Swiss-Prot (4 proteins, 2 organisms):
- Chromohalobacter israelensis (strain ATCC BAA-138 / DSM 3043 / CIP 106854 / NCIMB 13768 / 1H11) (Chromohalobacter salexigens): suyB, (2R)-sulfolactate sulfo-lyase subunit beta (Q1QWP0; experimental; PMID:20007648); suyA, (2R)-sulfolactate sulfo-lyase subunit alpha (Q1QWP1; experimental; PMID:20007648)
- Paracoccus pantotrophus (Thiosphaera pantotropha): suyB, (2R)-sulfolactate sulfo-lyase subunit beta (Q58Y43; experimental; PMID:15758220); suyA, (2R)-sulfolactate sulfo-lyase subunit alpha (Q58Y44; experimental; PMID:15758220)

Literature: PMID:12013276, PMID:15758220, PMID:20007648
